A compound

Properties
- Formula: C10H14O4
- Exact mass: 198.0892
- Mol weight: 198.22

Reactions
- this compound <=> Pyrethric acid (R13659)
- 10-Carboxychrysanthemal + NAD+ + H2O <=> this compound + NADH + H+ (R13661)
- 10-Carboxychrysanthemal + NADP+ + H2O <=> this compound + NADPH + H+ (R13662)

Pathways
- alpha-Linolenic acid metabolism (map00592)
- Biosynthesis of secondary metabolites (map01110)

Name of this compound: 10-Carboxychrysanthemic acid
KEGG compound C23147
Also called: (1R,3R)-10-Carboxychrysanthemic acid

Cross-references
- PubChem: 528798997
